Caption: (A)proposed mechanism of attenuated Proteasome Inhibitor-induced cytotoxicity in the multidrug-resistant MES-SA/Dx5 cancer cells Since MES-SA/Dx5 and the parental MES-SA cancer cells both trigger similar apoptosis pathway after MG132 or bortezomib treatment, MES-SA/Dx5 cells efflux MG132 or bortezomib out of the cell via ABCB1 expression, resulting in reduced MG132 or bortezomib cytotoxicity. MES-SA/Dx5 cells then increase the expression of the cancer-cell growth factors cyclin D1 and c-Myc through the Wnt pathway to subsequently inhibit p21 regulation on the cell cycle. These events render MES-SA/Dx5 cells capable of resisting cell cycle suspension in the G2 phase caused by MG132 or bortezomib, permitting the cancer cells to proliferate normally and consequently alleviating proteasome Inhibitor cytotoxicity.
Paper: Wnt pathway activation and ABCB1 expression account for attenuation of Proteasome inhibitor-mediated apoptosis in multidrug-resistant cancer cells. Kowit Yu Chong, et al. Cancer Biol Ther. 2015 Jan;16(1):149-159. PMC4623479, Figure 6
Pathway figure: Wnt pathway activation and ABCB1 expression account for attenuation of Proteasome inhibitor-mediated apoptosis in multidrug-resistant cancer cells.
